# EPS8 (EGFR pathway substrate 8, signaling adaptor)

Organism: Homo sapiens
Source: PhosphoSitePlus regulatory sites

Modified sites with a known effect (6):
- Y252 phosphorylation: DFEKPRQyHEQEETP | function: molecular association, regulation | protein binding: IRS4 (induced) | PMID 23626693
- Y485 phosphorylation: EHSSVSEyHPADGYA | process: cell cycle regulation; cell motility, induced | PMID 32641864
- Y525 phosphorylation: NRHIDRNyEPLKTQP | process: cell cycle regulation; cell motility, induced | PMID 32641864
- Y602 phosphorylation: LGRADPPyTHTIQKQ | process: cell cycle regulation; cell motility, induced; cell growth, induced; transcription, induced | PMID 32641864
- Y774 phosphorylation: CPEGARVySQITVQK | domain SAM_3 | process: cell cycle regulation; cell motility, induced | PMID 32641864
- S775 phosphorylation: PEGARVYsQITVQKA | domain SAM_3 | function: intracellular localization; activity, inhibited | process: cytoskeletal reorganization | note: Actin Budling activity inhibited upon phosphorylaion | PMID 35976880

Protein type: Adaptor/scaffold
UniProt: Q12929
